Reaction: 2-pyrone-4,6-dicarboxylate lactonohydrolase
KEGG reaction R04277

## Equation
2-Pyrone-4,6-dicarboxylate + H2O <=> (1E)-4-Oxobut-1-ene-1,2,4-tricarboxylate

## Compounds
  H2O (C00001, H2O)
  2-Pyrone-4,6-dicarboxylate (C03671, C7H4O6)
  (1E)-4-Oxobut-1-ene-1,2,4-tricarboxylate (C04434, C7H6O7)

## Substrate-product pairs
  2-Pyrone-4,6-dicarboxylate / (1E)-4-Oxobut-1-ene-1,2,4-tricarboxylate (RC03110)

## Pathways
  Benzoate degradation (map00362)
  Aminobenzoate degradation (map00627)
  Metabolic pathways (map01100)
  Microbial metabolism in diverse environments (map01120)

## Enzymes
  2-pyrone-4,6-dicarboxylate lactonase (EC 3.1.1.57)

## Orthologs
  2-pyrone-4,6-dicarboxylate lactonase (ligI, K10221)

## Cross-references
  RHEA: 10647
